Relations of Homo sapiens GART in KEGG, through Pathway Commons
The pairs below are inferred automatically from reactions and complexes. Any citations are for those, not for the pair itself.

GART catalyses a step that follows the step catalysed by GCAT; GGH; GLDC; GNMT.
GART catalyses a step that precedes the step catalysed by GARS1; GCAT; GNMT.